Class: G protein-coupled receptor

Ligands:
1. vantictumab (antibody, antagonist; pIC50 9.1; human; PMID 22753465)

Target: FZD1
Family: Class Frizzled GPCRs
Genes: human FZD1; mouse Fzd1; rat Fzd1